Category: Golgi pH regulator (TC 1.A.38)
Organism: Homo sapiens
Source: UniProt family, family

Members (2):
1. GPR89A, GPR89B